ASH1L: innate immunity interactions
Curated in InnateDB. Organism: Homo sapiens.

ASH1L interacts with HBA1 (physical association; HBA1 dna). chromatin immunoprecipitation assay, erythroid progenitor cell, peripheral blood, PMID 27434206
ASH1L interacts with HBB (physical association; HBB dna). chromatin immunoprecipitation assay, erythroid progenitor cell, peripheral blood, PMID 27434206
EGR1 interacts with ASH1L (physical association; ASH1L dna). chromatin immunoprecipitation assay, prostate cancer cell line, PMID 19032775